Canonical NFKB signaling pathway
NF-κB Signaling in Macrophages: Dynamics, Crosstalk, and Signal Integration. Michael G. Dorrington, et al. Front Immunol. 2019;10:705. PMC6465568, F1

Canonical NF-κB signaling pathway. NF-κB signaling is initiated when a PRR or cytokine receptor recognizes its ligand, starting a signaling cascade (1) that converges on the phosphorylation of the IKK2 complex. IKK2 then phosphorylates IκBα (2), leading to its polyubiquitination and (3) subsequent degradation by the proteasome. This releases NF-κB dimers from negative regulation and (4) allows them to translocate to the nucleus to (5) initiate inflammatory gene transcription. (6) De novo synthesis of IκBα acts as a negative regulator of NF-κB-dependent transcription, limiting inflammation in the absence of further signaling events. (7) Primary response genes include those encoding cytokines such as TNF. (8) Release of these proteins leads to autocrine signaling through cytokine receptors. This, or (9) continued PRR ligation, create a positive feedback loop wherein NF-κB is periodically activated until these signals are eliminated.

Text mining of the figure suggests these Homo sapiens genes: CXCL1, CXCL2, PPBP, CXCL8, CXCL10, CXCL9, PF4, CXCL5, CXCL12, CXCL6, CXCL11, CXCL3, NFKB2, CXCL13, NFKBIA, NFKB1, RELA, RELB, IKBKB, CXCL14, REL
